Salicylic Acid
Rattus norvegicus, Comparative Toxicogenomics Database, MeSH D020156

Salicylic Acid results in decreased activity of protein:
- Asic3 (PMID 11588175)

Interactions in context:
- Salicylic Acid inhibits the reaction [Palmitic Acid results in decreased expression of ADIPOQ mRNA] (PMID 25108154)
- Salicylic Acid inhibits the reaction [Palmitic Acid results in decreased expression of ARG1 mRNA] (PMID 25108154)
- Salicylic Acid inhibits the reaction [Palmitic Acid results in increased expression of CCL2 mRNA] (PMID 25108154)
- Salicylic Acid inhibits the reaction [Palmitic Acid results in increased expression of IL6 mRNA] (PMID 25108154)
- Salicylic Acid inhibits the reaction [Palmitic Acid results in increased expression of NOS2 mRNA] (PMID 25108154)
- Salicylic Acid inhibits the reaction [Palmitic Acid inhibits the reaction [Acetylcholine results in increased phosphorylation of NOS3 protein]] (PMID 25108154)
- Salicylic Acid inhibits the reaction [Palmitic Acid results in decreased expression of PPARG mRNA] (PMID 25108154)
- dorsomorphin inhibits the reaction [Salicylic Acid inhibits the reaction [Palmitic Acid results in increased phosphorylation of RELA protein]] (PMID 25108154)
- Niacinamide inhibits the reaction [Salicylic Acid inhibits the reaction [Palmitic Acid results in increased phosphorylation of RELA protein]] (PMID 25108154)
- Salicylic Acid inhibits the reaction [Palmitic Acid results in increased phosphorylation of RELA protein] (PMID 25108154)
- [Niacinamide results in decreased activity of SIRT1 protein] which results in decreased susceptibility to Salicylic Acid (PMID 25108154)
- Salicylic Acid inhibits the reaction [SLC16A1 protein results in increased transport of Benzoic Acid] (PMID 10714609)
- Salicylic Acid promotes the reaction [SLC22A7 protein results in increased export of Orotic Acid] (PMID 22981274)
- Salicylic Acid inhibits the reaction [Palmitic Acid results in increased expression of TNF mRNA] (PMID 25108154)

Effects on cell and tissue processes:
- Diclofenac inhibits the reaction [Salicylic Acid results in increased membrane lipid catabolic process], in Microsomes, Liver (PMID 19948161)
- Ditiocarb inhibits the reaction [Salicylic Acid results in increased membrane lipid catabolic process], in Microsomes, Liver (PMID 19948161)
- N,N'-diphenyl-4-phenylenediamine inhibits the reaction [Salicylic Acid results in increased membrane lipid catabolic process], in Hepatocytes (PMID 19948161)
- Promethazine inhibits the reaction [Salicylic Acid results in increased membrane lipid catabolic process], in Hepatocytes (PMID 19948161)
- Salicylic Acid inhibits the reaction [Vitamin E deficiency results in increased membrane lipid catabolic process], in Intestine, Large (PMID 16038882)
- Salicylic Acid results in increased membrane lipid catabolic process, in Hepatocytes (PMID 19948161)
- Salicylic Acid affects metal chelating activity, in Myocytes, Cardiac, Cell Line (PMID 27046792)
- dorsomorphin inhibits the reaction [Salicylic Acid inhibits the reaction [Palmitic Acid affects negative regulation of cAMP-dependent protein kinase activity]], in Adipose Tissue (PMID 25108154)
- [Niacinamide results in decreased activity of SIRT1 protein] inhibits the reaction [Salicylic Acid inhibits the reaction [Palmitic Acid affects negative regulation of cAMP-dependent protein kinase activity]], in Adipose Tissue (PMID 25108154)
- Salicylic Acid inhibits the reaction [Palmitic Acid affects negative regulation of cAMP-dependent protein kinase activity], in Adipose Tissue (PMID 25108154)
- [triphenylphosphinesilver binds to Salicylic Acid] which results in increased phosphatidylserine exposure on apoptotic cell surface, in Muscle, Smooth, Cell Line, Tumor (PMID 22552402)
- [triphenylphosphinesilver binds to Salicylic Acid] which results in increased positive regulation of apoptotic DNA fragmentation, in Muscle, Smooth, Cell Line, Tumor (PMID 22552402)
- [triphenylphosphinesilver binds to Salicylic Acid] which results in decreased positive regulation of cell population proliferation, in Muscle, Smooth, Cell Line, Tumor (PMID 22552402)
- Salicylic Acid inhibits the reaction [EDN1 protein results in increased release of sequestered calcium ion into cytosol], in Capillaries, Endothelial Cells (PMID 11093786)
- dorsomorphin inhibits the reaction [Salicylic Acid promotes the reaction [Acetylcholine affects vasodilation]], in Adipose Tissue, Aorta, Thoracic (PMID 25108154)
- Niacinamide inhibits the reaction [Salicylic Acid promotes the reaction [Acetylcholine affects vasodilation]], in Adipose Tissue, Aorta, Thoracic (PMID 25108154)
- Salicylic Acid inhibits the reaction [Palmitic Acid inhibits the reaction [Acetylcholine affects vasodilation]], in Adipose Tissue, Aorta, Thoracic (PMID 25108154)
- Salicylic Acid promotes the reaction [Acetylcholine affects vasodilation], in Adipose Tissue, Aorta, Thoracic (PMID 25108154)
- [Benzoic Acid results in decreased xenobiotic transport across blood-brain barrier] which results in decreased transport of Salicylic Acid, in Blood-Brain Barrier (PMID 2117062)
- [Cefazolin results in decreased xenobiotic transport across blood-brain barrier] which results in decreased transport of Salicylic Acid, in Blood-Brain Barrier (PMID 2117062)
- [Lactic Acid results in decreased xenobiotic transport across blood-brain barrier] which results in decreased transport of Salicylic Acid, in Blood-Brain Barrier (PMID 2117062)
- [Niacin results in decreased xenobiotic transport across blood-brain barrier] which results in decreased transport of Salicylic Acid, in Blood-Brain Barrier (PMID 2117062)
- [Penicillin G results in decreased xenobiotic transport across blood-brain barrier] which results in decreased transport of Salicylic Acid, in Blood-Brain Barrier (PMID 2117062)
- [propicillin results in decreased xenobiotic transport across blood-brain barrier] which results in decreased transport of Salicylic Acid, in Blood-Brain Barrier (PMID 2117062)
- [Valproic Acid results in decreased xenobiotic transport across blood-brain barrier] which results in decreased transport of Salicylic Acid, in Blood-Brain Barrier (PMID 2117062)
